# GIMAP5
Organism: Homo sapiens
Identifier: Q96F15
Protein name: GTPase IMAP family member 5

Regulation collected from pathway and interaction resources:
1. FOXP3 (Forkhead box protein P3) regulates transcription of GIMAP5 [HTRIdb; PMID 20554955]
2. Binding partners, no direction known: EDA [HuRI, IntAct; PMID 25416956, 32296183]; LDLRAD1 [HuRI, IntAct; PMID 25416956, 32296183]; LSMEM2 [HuRI, IntAct; PMID 25416956, 32296183]

Intercellular roles and location: intracellular, transmembrane, transmembrane predicted